# Platelet-derived growth factor receptor alpha (Alpha-type platelet-derived growth factor receptor, PDGFRA, UniProt P16234)

Organism: Homo sapiens
EC: 2.7.10.1

## Function
Receptor that binds both PDGFA and PDGFB and has a tyrosine-protein kinase activity

## Regulation
Platelet-derived growth factor receptor alpha activates (+) PI3K